Relations of Homo sapiens RBM33 in Comparative Toxicogenomics Database, through Pathway Commons
Gene-to-gene relations here were derived automatically, often by joining two papers through a shared chemical. They need not mean that one gene acts on the other.

RBM33 has its expression controlled by PIK3CA [PMID 20453058].
RBM33 has its state changed by AQP7 [PMID 11972053, 32406909]; AQP9 [PMID 11972053, 19341753, 32406909]; AS3MT [PMID 28537708, 32406909]; CTSL [PMID 23968587, 32406909]; GSTO1 [PMID 16930657, 32406909]; OGA; PNP [PMID 12928150, 19248796, 32406909]; SLCO1B1 [PMID 16479312, 32406909].
RBM33 is affected by 2,2',4,4'-Tetrabromodiphenyl ether [PMID 19095052]; 2-methylcholine [PMID 21179406]; Arsenic [PMID 25304211]; CGP 52608 [PMID 28238834]; Delta(9)-tetrahydrocannabinol [PMID 29691375]; FR900359 [PMID 37730182]; N(alpha)-methyl-L-tryptophan [PMID 31054353]; aflatoxin B1 [PMID 27153756]; amiodarone [PMID 19774075]; arsenite(3-) [PMID 32406909]; atrazine [PMID 22378314]; benzo[a]pyrene [PMID 22316170, 27901495]; bisphenol A [PMID 31601247]; cadmium atom [PMID 35301059]; caffeine [PMID 35688186]; copper(II) sulfate [PMID 19549813]; coumarin [PMID 35688186]; crotonaldehyde [PMID 20471460]; cyclosporin A [PMID 25562108]; cylindrospermopsin [PMID 24921660]; dicrotophos [PMID 28302478]; doxorubicin [PMID 29803840]; enzyme inhibitor [PMID 23301498]; formaldehyde [PMID 23649840]; fulvestrant [PMID 31601247].
RBM33 is affected by hydrogen peroxide [PMID 18951874]; isobutanol [PMID 29432896]; leflunomide [PMID 28988120]; methylmercury chloride [PMID 23179753, 28001369]; ozone [PMID 35430440]; phenobarbital [PMID 19159669]; ribonucleotide; temozolomide [PMID 31758290]; thapsigargin [PMID 22378314]; tunicamycin [PMID 22378314]; urethane [PMID 28818685]; valproic acid [PMID 23179753, 24383497, 28001369].
RBM33 is in a complex with G3BP1; RORA.